Recalling the modus operandi of chlorinations of π-systems by 7·Cl− the chlorination of aliphatic C-H bonds is likely to involve the in situ generation of B (Pathway a, )
Bis-N-Heterocyclic Carbene Palladium(IV) Tetrachloride Complexes: Synthesis, Reactivity and Mechanisms of Direct Chlorinations and Oxidations of Organic Substrates. A. Scott McCall, et al. J Am Chem Soc. ;133(6):1832-1848. PMC4116810, SF7

Recalling the modus operandi of chlorinations of π-systems by 7·Cl− the chlorination of aliphatic C-H bonds is likely to involve the in situ generation of B (Pathway a, ). The latter may then insert Cl+ into a C-H bond of methane or a side chain C-H bond in 7·Cl− via an electrophilic aliphatic substitution. Such a reaction is reminiscent of electrophilic aliphatic methane chlorinations with Cl2/SbF5, Cl2/sulfated zirconia, and of electrophilic alkane fluorination by F2. Alternatively, we also considered an aliphatic C-H bond activation/functionalization involving PdIV-C bonds in intermediate J (Pathway b, ) since PdII-, or PtII-, or rare PtIV- mediated aliphatic C-H bond activations generally involve the intermediacy of organometallic complexes; aliphatic C-H bond activations by PdIV are unknown. Some indirect support for the general viability of complexes containing PdIV-C bonds was found in the reaction of 7 with CH3MgCl, which produced a 1:1 mixture of CH3Cl and CH3CH3 and LPdIICl2 (6) (entry 13, ). The formation of ethane is indicative of a PdIV-dimethyl intermediate LPdIVCl2(CH3)2 that subsequently reductively eliminates CH3CH3; unlike their PdII-analogs, dialkyl PdIV-species are susceptible to undergo C-C reductive elimination. However, while CH3Cl may have therefore been formed from LPdIVCl3(CH3) in entry 13, this does not necessitate the formation of intermediate J in .
